Organism: Roseiflexus sp. (strain RS-1)

Sub-pathway: L-seryl-tRNA(Sec) from L-serine and tRNA(Sec)
Step 1 of 1: Serine--tRNA ligase, gene serS (RoseRS_3466), UniProt A5UYX1, EC 6.1.1.11
  tRNA(Ser) + L-serine + ATP = L-seryl-tRNA(Ser) + AMP + diphosphate + H(+) [RHEA:12292]
  tRNA(Sec) + L-serine + ATP = L-seryl-tRNA(Sec) + AMP + diphosphate + H(+) [RHEA:42580]
  Location: Cytoplasm
  Function: Catalyzes the attachment of serine to tRNA(Ser). Is also able to aminoacylate tRNA(Sec) with serine, to form the misacylated tRNA L-seryl-tRNA(Sec), which will be further converted into selenocysteinyl-tRNA(Sec).
  Evidence for the pathway: by sequence model

Pathway: selenocysteinyl-tRNA(Sec) biosynthesis (aminoacyl-trna biosynthesis) in Roseiflexus sp. (strain RS-1).
